Enzyme: inosinate nucleosidase
EC 3.2.2.12
Class: Hydrolases > Glycosylases > Hydrolysing N-glycosyl compounds
Systematic name: IMP phosphoribohydrolase
Also called: 5'-inosinate phosphoribohydrolase

## Reaction
- IMP + H2O = D-ribose 5-phosphate + hypoxanthine

## Reactions in KEGG
- IMP + H2O <=> Hypoxanthine + D-Ribose 5-phosphate (R01128)

## Substrates
- IMP; H2O

## Products
- D-ribose 5-phosphate; hypoxanthine

## History
- EC 3.2.2.12 created 1972

## References
- Kuninaka A. 5'-Inosinic acid-N-ribosidase in Aspergillus. Koso Kagaka Shinojiumu 12:65-69 (1957)
